L-leucine biosynthesis in Vibrio cholerae serotype O1 (strain M66-2)

Class: Amino-acid biosynthesis

Sub-pathway: L-leucine from 3-methyl-2-oxobutanoate
Step 1 of 4: 2-isopropylmalate synthase, gene leuA (VCM66_2412), UniProt C3LR32, EC 2.3.3.13
  3-methyl-2-oxobutanoate + acetyl-CoA + H2O = (2S)-2-isopropylmalate + CoA + H(+) [RHEA:21524]
  Cofactors: Mn(2+)
  Location: Cytoplasm
  Function: Catalyzes the condensation of the acetyl group of acetyl-CoA with 3-methyl-2-oxobutanoate (2-ketoisovalerate) to form 3-carboxy-3-hydroxy-4-methylpentanoate (2-isopropylmalate).
  Evidence for the pathway: by sequence model
Step 2 of 4: 3-isopropylmalate dehydratase large subunit, gene leuC (VCM66_2414), UniProt C3LR34, EC 4.2.1.33
  (2R,3S)-3-isopropylmalate = (2S)-2-isopropylmalate [RHEA:32287]
  Cofactors: [4Fe-4S] cluster
  Function: Catalyzes the isomerization between 2-isopropylmalate and 3-isopropylmalate, via the formation of 2-isopropylmaleate.
  Evidence for the pathway: by sequence model
Step 2 of 4: 3-isopropylmalate dehydratase small subunit, gene leuD (VCM66_2415), UniProt C3LR35, EC 4.2.1.33
  (2R,3S)-3-isopropylmalate = (2S)-2-isopropylmalate [RHEA:32287]
  Function: Catalyzes the isomerization between 2-isopropylmalate and 3-isopropylmalate, via the formation of 2-isopropylmaleate.
  Evidence for the pathway: by sequence model
